guanine and guanosine salvage III

Organism: Escherichia coli K-12 MG1655
Source: EcoCyc 27.1

Reactions in order:
1. guanosine + ATP => H+ + GMP + ADP (EC 2.7.1.73; GUANOSINEKIN-RXN)
   enzyme: guanosine kinase, encoded by gsk (b0477); cofactors: K+, Mg2+; activated by UMP, dTMP, ATP, CMP; inhibited by GDP (noncompetitive), GTP (competitive), Cu2+, ADP (mixed), GMP (competitive), Zn2+, ADP, GDP; Km 2'-deoxyguanosine 4300 µM, ATP 490 µM, dATP 2400 µM, guanosine 6.1 µM, ATP 510 µM, guanosine 7.8 µM; evidence: experimental, PMID 7665468, 10879466, 10026143. Note: ATP, dATP, UTP and CTP could serve as phosphate donors with varying efficiency, while GTP, ADP, AMP and p-nitrophenyl phosphate could not. Phosphate acceptors tested using [γ-P32]ATP as phosphate donor included guanosine, deoxyguanosine, inosine and xanthosine, with xanthosine serving as a phosphate acceptor at only about 30% efficiency. Adenosine, uridine, cytidine, deoxythymidine, and 9-[(2-hydroxyethoxy)methyl]-guanine did not act as phosphate acceptors [PMID 10879466].

Genes (1): gsk

Identifier: PWY-6618
Pathway class: Guanine and Guanosine Salvage
Part of: superpathway of guanine and guanosine salvage
Linked pathways: GMP -> superpathway of guanosine nucleotides de novo biosynthesis II
Evidence: experimental
References: PMID 10879466

Summary:
General Background

Guanosine nucleotides can be synthesized de novo as shown in pathway superpathway of guanosine nucleotides de novo biosynthesis II. In that route GMP is synthesized via IMP and XMP, which is converted to GMP by the action of GMP synthetase, an enzyme that can use either glutamine or ammonia as substrate. Note that the free base guanine or the ribonucleoside guanosine are not produced via the de novo biosynthesis pathway.

Many organisms can also recycle guanosine nucleotides by a combination of degradation and salvage pathways. The degradation pathway is responsible for degradation of the nucleotides to the nucleoside guanosine and the base guanine, which can be further degraded via xanthine and urate (see pathway guanosine nucleotides degradation III). In some organisms urate is catabolized to basic building blocks (see MetaCyc pathway urate conversion to allantoin I). However, both guanosine and guanine can be salvaged by certain enzymes and converted back to their nucleotide form as shown in this pathway and pathway guanine and guanosine salvage I. In Escherichia coli the latter pathway is the major salvage route.

Review: Jensen, K.F., G. Dandanell, B. Hove-Jensen and M. Willemoes (2008) "Nucleotides, Nucleosides and Nucleobases" EcoSal 3.6.2 

About This Pathway

The enzyme inosine/guanosine kinase encoded by E. coli gene gsk can phosphorylate guanosine directly to GMP, which can enter the superpathway of guanosine nucleotides de novo biosynthesis II pathway as indicated by the pathway link. Even though genes encoding this enzyme have been identified only in bacteria and archaea [PMID 10879466], this activity has also been reported for some plants. Either this pathway, or pathway guanine and guanosine salvage I, enables E. coli to salvage the degradation products of guanosine nucleotides and recycle them back to nucleotide form.

Studies using purified E. coli inosine/guanosine kinase showed that guanosine is the physiological substrate although the enzyme can also utilize inosine. End product inhibition by GMP was demonstrated. The data suggested that guanosine kinase may be a regulatory enzyme that has a role in modulating nucleotide levels [PMID 10879466].
